Pathway: ethanolamine degradation
Organism: Salmonella enteritidis PT4 (strain P125109)

Class: Amine and polyamine degradation

Member: Ethanolamine ammonia-lyase small subunit, gene eutC (SEN2437), UniProt B5R4G5, EC 4.3.1.7
  ethanolamine = acetaldehyde + NH4(+) [RHEA:15313]
  Cofactors: adenosylcob(III)alamin
  Location: Bacterial microcompartment
  Evidence for the pathway: by sequence model
